Relations of Homo sapiens PPCDC in Comparative Toxicogenomics Database, through Pathway Commons
Gene-to-gene relations here were derived automatically, often by joining two papers through a shared chemical. They need not mean that one gene acts on the other.

PPCDC changes the state of A1BG [PMID 23720494, 23896426]; A2M [PMID 23720494, 23896426]; ADRB2 [PMID 11752207, 16567806, 23720494]; AGT [PMID 23720494, 23896426]; AHSG [PMID 23720494, 23896426]; ALB [PMID 17034863, 23720494, 23896426]; ALDOA [PMID 14534351, 23720494]; ALG2 [PMID 18997320, 23720494]; AMBP [PMID 23720494, 23896426]; APCS [PMID 23720494, 23896426]; APLP1 [PMID 23720494, 24855651]; APLP2 [PMID 23720494, 24855651]; APOA1 [PMID 23720494, 23896426]; APOA2 [PMID 23720494, 23896426]; APOA4 [PMID 23720494, 23896426]; APOB [PMID 23720494, 23896426]; APOE [PMID 23720494, 23896426]; APOL1 [PMID 23720494, 23896426]; APP [PMID 15699049, 16266835, 16325427, 16404590, 16648635, 16674922 and 4 more]; ARNT [PMID 11739637, 23720494]; ASPA [PMID 17027983, 17194761, 23720494]; ATXN3 [PMID 17300980, 23720494]; BDKRB1 [PMID 11880373, 23720494]; BID [PMID 16606632, 23720494]; C1QB [PMID 23720494, 23896426].
PPCDC changes the state of C1QC [PMID 23720494, 23896426]; C1R [PMID 23720494, 23896426]; C1S [PMID 23720494, 23896426]; C3 [PMID 23720494, 23896426]; C4B [PMID 23720494, 23896426]; C4BPA [PMID 23720494, 23896426]; C4BPB [PMID 23720494, 23896426]; C5 [PMID 23720494, 23896426]; C6 [PMID 23720494, 23896426]; C8A [PMID 23720494, 23896426]; C8B [PMID 23720494, 23896426]; C8G [PMID 23720494, 23896426]; CASP3 [PMID 16472982, 16799065, 19887557, 23720494, 29115570]; CASP9 [PMID 23720494, 29115570]; CCS [PMID 15736924, 23720494]; CDH1 [PMID 16844947, 23720494]; CFB [PMID 23720494, 23896426]; CFH [PMID 23720494, 23896426]; CFI [PMID 23720494, 23896426]; CLU [PMID 23720494, 23896426]; CP [PMID 23720494, 23896426]; CPN1 [PMID 23720494, 23896426]; CPN2 [PMID 23720494, 23896426]; CSNK2A1 [PMID 22317921, 23720494]; CTNNB1 [PMID 16844947, 23720494].
PPCDC changes the state of CXCL8 [PMID 16606632, 23720494, 30635848]; DCD [PMID 23720494, 23896426]; DSP [PMID 23720494, 23896426]; EEF1A1 [PMID 14534351, 23720494]; ENO1 [PMID 14534351, 23720494]; ESR1 [PMID 14640689, 23720494]; F12 [PMID 23720494, 23896426]; F13B [PMID 23720494, 23896426]; F2 [PMID 23720494, 23896426]; FCN3 [PMID 23720494, 23896426]; FGA [PMID 23720494, 23896426]; FN1 [PMID 23720494, 23896426]; GAPDH [PMID 14534351, 23720494]; GCLC [PMID 23720494]; GH1 [PMID 12915731, 23720494]; GLRA1 [PMID 16842826, 23720494]; GSN [PMID 23720494, 23896426]; HBA1 [PMID 23720494, 23896426]; HBA2 [PMID 23720494, 23896426]; HBB [PMID 23720494, 23896426]; HBEGF [PMID 12972402, 23720494]; HDAC1 [PMID 16439135, 23720494]; HDAC4 [PMID 16439135, 23720494]; HDAC8 [PMID 16681389, 23720494]; HIF1A [PMID 11739637, 23720494].
PPCDC changes the state of HMOX1 [PMID 17244614, 23720494]; HP [PMID 23720494, 23896426]; HPR [PMID 23720494, 23896426]; HPX [PMID 23720494, 23896426]; HRG [PMID 23720494, 23896426]; HRNR [PMID 23720494, 23896426]; HSF1 [PMID 16460681, 17244614, 23720494]; HSPA1A [PMID 16460681, 17244614, 23720494]; ICAM1 [PMID 16606632, 23720494]; IFNG [PMID 17150331, 23720494]; IGF1 [PMID 9648927, 23720494]; IGF1R [PMID 9648927, 23720494]; IGF2 [PMID 9648927, 23720494]; IGFALS [PMID 23720494, 23896426]; IGH [PMID 23720494, 23896426]; IGHA1 [PMID 23720494, 23896426]; IGHG1 [PMID 23720494, 23896426]; IGHG4 [PMID 23720494, 23896426]; IGHM [PMID 23720494, 23896426]; IGK [PMID 23720494, 23896426]; IGKV1-17 [PMID 23720494, 23896426]; IGKV3-20 [PMID 23720494, 23896426]; IGKV3D-15 [PMID 23720494, 23896426]; IGL [PMID 23720494, 23896426]; IGLV3-21 [PMID 23720494, 23896426].
PPCDC changes the state of IKBKB [PMID 17029595, 23720494]; IL10 [PMID 17150331, 23720494]; IL1B [PMID 2107032, 8980878, 9368606, 23720494]; IL3 [PMID 1530641, 23720494]; IL6 [PMID 16606632, 23720494]; IL6ST [PMID 16606632, 23720494]; INS [PMID 16362452, 16969698, 23720494]; ITIH1 [PMID 23720494, 23896426]; ITIH2 [PMID 23720494, 23896426]; ITIH3 [PMID 23720494, 23896426]; ITIH4 [PMID 23720494, 23896426]; JCHAIN [PMID 23720494, 23896426]; JUP [PMID 23720494, 23896426]; KLK3 [PMID 17253189, 23720494]; KLKB1 [PMID 23720494, 23896426]; KNG1 [PMID 23720494, 23896426]; KRT1 [PMID 23720494, 23896426]; KRT10 [PMID 23720494, 23896426]; KRT14 [PMID 23720494, 23896426]; KRT16 [PMID 23720494, 23896426]; KRT2 [PMID 23720494, 23896426]; KRT5 [PMID 23720494, 23896426]; KRT6A [PMID 23720494, 23896426]; KRT9 [PMID 23720494, 23896426]; LATS1 [PMID 23720494, 35027733].
PPCDC changes the state of LATS2 [PMID 23720494, 35027733]; LBP [PMID 23720494, 23896426]; MDM2 [PMID 16965791, 23720494]; MDM4 [PMID 16965791, 23720494]; MGMT [PMID 12549918, 12974631, 23720494]; MID1 [PMID 16529770, 23720494]; MMP3 [PMID 12972402, 23720494]; MMP9 [PMID 16606632, 17137715, 23720494]; MT1A [PMID 10548558, 20329713, 22242602, 23720494]; MT2A [PMID 1459136, 11087412, 15698955, 16460681, 17224279, 21883094 and 1 more]; MT3 [PMID 11087412, 11994011, 12081484, 12220637, 12405537, 12911326 and 8 more]; MTF1 [PMID 1459136, 16460681, 21883094, 23720494]; NFKBIA [PMID 17029595, 23720494]; NME1 [PMID 14534351, 23720494]; ORM2 [PMID 23720494, 23896426]; P4HB [PMID 14534351, 23720494]; PARP1 [PMID 15966574, 16472982, 16799065, 23377617, 23720494, 24275069 and 5 more]; PDIA3 [PMID 14534351, 23720494]; PGLYRP2 [PMID 14506276, 23720494, 23896426]; PLG [PMID 23720494, 23896426]; PON1 [PMID 23720494, 23896426]; PRDX1 [PMID 14534351, 23720494]; PRLR [PMID 12915731, 23720494]; PSPH [PMID 14534351, 23720494]; PTK2 [PMID 12107073, 15966574, 22523284, 23377617, 23720494, 27488460 and 1 more].
PPCDC changes the state of PZP [PMID 23720494, 23896426]; S100A2 [PMID 17050004, 17239974, 23720494]; S100A7 [PMID 23720494, 23896426]; S100A8 [PMID 17050004, 23720494]; S100A9 [PMID 17050004, 23720494]; SELENOP [PMID 23720494, 23896426]; SEMG1 [PMID 16582407, 23720494]; SEMG2 [PMID 17253189, 23720494]; SERPINA1 [PMID 23720494, 23896426]; SERPINA3 [PMID 23720494, 23896426]; SERPINA4 [PMID 23720494, 23896426]; SERPINA5 [PMID 17253189, 23720494]; SERPINA6 [PMID 23720494, 23896426]; SERPIND1 [PMID 23720494, 23896426]; SHBG [PMID 23720494, 23896426]; SIVA1 [PMID 16683188, 23720494]; SLC15A1 [PMID 21712612, 23720494]; SLC39A7 [PMID 22317921, 23720494]; SLC5A1 [PMID 20073493, 23720494]; SOD1 [PMID 16583143, 17888947, 19325915, 23720494, 26694608]; SP1 [PMID 20073493, 23720494]; TF [PMID 17034863, 23720494, 23896426]; TNF [PMID 2107032, 8980878, 22171008, 23720494]; TNFAIP3 [PMID 21035309, 23720494]; TP53 [PMID 16768444, 16909841, 17327663, 23720494].
PPCDC changes the state of TP73 [PMID 17170001, 23720494]; TPI1 [PMID 14534351, 23720494]; TRAF1 [PMID 21035309, 23720494]; TTR [PMID 17630783, 23720494, 23896426]; TUFM [PMID 14534351, 23720494]; VEGFA [PMID 16606632, 23720494]; VTN [PMID 23720494, 23896426]; XPA [PMID 10783332, 15265038, 17512921, 23720494, 28552776].
PPCDC controls production of Zinc deficiency [PMID 23720494].
PPCDC has its state changed by AQP7 [PMID 11972053, 32406909]; AQP9 [PMID 11972053, 19341753, 32406909]; AS3MT [PMID 28537708, 32406909]; CTSL [PMID 23968587, 32406909]; GSTO1 [PMID 16930657, 32406909]; PNP [PMID 12928150, 19248796, 32406909]; SLCO1B1 [PMID 16479312, 32406909].
PPCDC is affected by 2,3,7,8-tetrachlorodibenzodioxine [PMID 20106945, 21632981, 33387578]; CGP 52608 [PMID 28238834]; N(alpha)-methyl-L-tryptophan [PMID 31054353]; arsenite(3-) [PMID 32406909]; benzo[a]pyrene [PMID 27901495]; cisplatin [PMID 27594783]; cobalt dichloride [PMID 19376846]; copper(II) sulfate [PMID 19549813]; coumestrol [PMID 19167446]; cyclosporin A [PMID 22147139]; ethyl methanesulfonate [PMID 23649840]; iron dichloride [PMID 35984750]; methyl methanesulfonate [PMID 23649840]; methylmercury chloride [PMID 28001369]; ozone [PMID 35430440]; quercetin [PMID 21632981]; valproic acid [PMID 29154799].
PPCDC is in a complex with G3BP1; RORA.